Reaction: 4-methoxybenzoate,hydrogen-donor:oxygen oxidoreductase (O-demethylating)
KEGG reaction R01306

## Equation
4-Methoxybenzoate + Reduced acceptor + Oxygen <=> 4-Hydroxybenzoate + Formaldehyde + Acceptor + H2O

## Compounds
  H2O (C00001, H2O)
  Oxygen (C00007, O2)
  Acceptor (C00028)
  Reduced acceptor (C00030)
  Formaldehyde (C00067, CH2O)
  4-Hydroxybenzoate (C00156, C7H6O3)
  4-Methoxybenzoate (C02519, C8H8O3)

## Substrate-product pairs
  4-Hydroxybenzoate / 4-Methoxybenzoate (RC00392)
  Formaldehyde / 4-Methoxybenzoate (RC01533)

## Pathways
  Benzoate degradation (map00362)
  Microbial metabolism in diverse environments (map01120)
  Degradation of aromatic compounds (map01220)

## Enzymes
  4-methoxybenzoate monooxygenase (O-demethylating) (EC 1.14.99.15)

## Orthologs
  4-methoxybenzoate monooxygenase (O-demethylating) (CYP199A2, K22553)

## Cross-references
  RHEA: 18616
